N1a-N1b:*-C2c:C1y-C1y
KEGG reaction class RC00939 (atom-type changes at the reaction centre, the different atoms and the matched atoms)

## Substrate-product pairs
  Streptidine 6-phosphate / N1-Amidinostreptamine 6-phosphate
  1-Amino-1-deoxy-scyllo-inositol 4-phosphate / 1-Guanidino-1-deoxy-scyllo-inositol 4-phosphate

## Reactions
  L-Arginine + 1-Amino-1-deoxy-scyllo-inositol 4-phosphate <=> L-Ornithine + 1-Guanidino-1-deoxy-scyllo-inositol 4-phosphate (R03477)
  N1-Amidinostreptamine 6-phosphate + L-Arginine <=> Streptidine 6-phosphate + L-Ornithine (R05547)

## Pathways
  Streptomycin biosynthesis (rn00521)
  Biosynthesis of secondary metabolites (rn01110)

## Orthologs
  scyllo-inosamine-4-phosphate amidinotransferase 1 [EC:2.1.4.2] (K04340)
